Leishmania exosomes deliver preemptive strikes targeting host cell signaling machinery to create an anti-inflammatory pro-parasitic environment for eventual Leishmania invasion and the establishment of infection
Leishmania Exosomes Deliver Preemptive Strikes to Create an Environment Permissive for Early Infection. Judith Maxwell Silverman, et al. Front Cell Infect Microbiol. 2011;1:26. PMC3417360, Figure 3

Leishmania exosomes deliver preemptive strikes targeting host cell signaling machinery to create an anti-inflammatory pro-parasitic environment for eventual Leishmania invasion and the establishment of infection. Exosomes deliver effector compounds, such as GP63 and EF-1α, to target host cells, including macrophages. This results in the activation of multiple protein-tyrosine phosphatases, e.g., SHP-1 and PTP1B, which dephosphorylate key targets in critical signaling pathways including the IFN-γ/Jak-STAT1 pathway. This disrupts signal transduction and leads to inhibition of macrophage microbicidal functions. Reprinted with permission and modifications from Silverman and Reiner ().

Candidate Homo sapiens genes, from OCR of the figure and alias matching: PTPN1, PTPN6, HBS1L, STAT1, TNF, IL10, LMLN
